Glycerol degradation via glycerol kinase pathway in Saccharolobus solfataricus (strain ATCC 35092 / DSM 1617 / JCM 11322 / P2) (Sulfolobus solfataricus)

Class: Polyol metabolism

Sub-pathway: sn-glycerol 3-phosphate from glycerol
Step 1 of 1: Glycerol kinase 1, gene glpK1 (SSO1600), UniProt Q97XW1, EC 2.7.1.30
  glycerol + ATP = sn-glycerol 3-phosphate + ADP + H(+) [RHEA:21644]
  Evidence for the pathway: by sequence model
Step 1 of 1: Glycerol kinase 2, gene glpK2 (SSO2133), UniProt P95907, EC 2.7.1.30
  glycerol + ATP = sn-glycerol 3-phosphate + ADP + H(+) [RHEA:21644]
  Evidence for the pathway: by sequence model
